EIF3H
Organism: Homo sapiens

Complexes listed under this subunit:
EIF3F, EIF3H, EIF3E, EIF3A, EIF3M, EIF3C, EIF3K, EIF3L [PDB; PDB:3j8b, PDB:3j8c]